Complex: Ubiquitin E3 ligase (CUL3, KLHL3)
Species: Mammalia
Database: CORUM
Description: Kelch-like 3 and Cullin 3 regulate electrolyte homeostasis via ubiquitination and degradation of WNK4.
Synonyms: CUL3-KLHL3 complex
Functions: ubiquitin-dependent protein catabolic process; cullin-RING ubiquitin ligase complex
Disease: Pseudohypoaldosteronism type II (PHAII) is a rare Mendelian syndrome featuring hypertension and hyperkalemia resulting from constitutive renal salt reabsorption and impaired K+ secretion. Mutations in Kelch-like 3 (KLHL3) and Cullin 3 (CUL3), components of an E3 ubiquitin ligase complex, were found to cause PHAII.
Cell line: COS-7 cells
Purification: coimmunoprecipitation; mass spectrometry studies of complexes
Reference: PMID 23576762

Subunits (2):
- CUL3: Cullin-3
- KLHL3: Uncharacterized protein
